EC 1.3.1.84: acrylyl-CoA reductase (NADPH)

Class: Oxidoreductases (EC 1.-.-.-) > Acting on the CH-CH group of donors (EC 1.3.-.-) > With NAD(+) or NADP(+) as acceptor (EC 1.3.1.-)
Reaction catalysed:
- propanoyl-CoA + NADP(+) = acryloyl-CoA + NADPH + H(+)
Rhea reactions: propanoyl-CoA + NADP(+) = acryloyl-CoA + NADPH + H(+) (RHEA:26454)
Comments:
- Catalyzes a step in the 3-hydroxypropanoate/4-hydroxybutyrate cycle, an autotrophic CO2 fixation pathway found in some thermoacidophilic archaea.
- The reaction is catalyzed in the opposite direction to that shown.
- The enzyme from Sulfolobus tokodaii does not act on either NADH or crotonyl-CoA.
- Different from EC 1.3.1.8, which acts only on enoyl-CoA derivatives of carbon chain length 4 to 16.
Cofactors recorded on its proteins: Zn(2+) (2)

Swiss-Prot proteins (5 in 5 organisms):
- Cereibacter sphaeroides (strain ATCC 17023 / DSM 158 / JCM 6121 / CCUG 31486 / LMG 2827 / NBRC 12203 / NCIMB 8253 / ATH 2.4.1.) (Rhodobacter sphaeroides): acuI (Q3J6K9)
- Escherichia coli (strain K12): acuI (P26646)
- Metallosphaera sedula (strain ATCC 51363 / DSM 5348 / JCM 9185 / NBRC 15509 / TH2): Msed_1426 (A4YGN2)
- Ruegeria pomeroyi (strain ATCC 700808 / DSM 15171 / DSS-3) (Silicibacter pomeroyi): acuI (Q5LS56)
- Sulfurisphaera tokodaii (strain DSM 16993 / JCM 10545 / NBRC 100140 / 7) (Sulfolobus tokodaii): STK_04800 (Q975C8)
